Igf1 (MGI:MGI:96432)
GO-CAM causal activity model. Organism: Mus musculus.

Annotated activities:
- Igf1 has insulin receptor binding [direct assay: PMID 21677284]
- Igf1 has insulin-like growth factor receptor binding; input Igf1r [physical interaction: PMID 14566968]
- Igf1 acts causally upstream of or within type II pneumocyte differentiation (results in acquisition of features of pulmonary alveolar epithelial cell) [mutant phenotype: PMID 16691571]
- Igf1 acts causally upstream of or within chondroitin sulfate proteoglycan biosynthetic process (occurs in mesenchymal stem cell; occurs in forelimb) [direct assay: PMID 17644814]
- Igf1 acts causally upstream of or within cellular response to insulin-like growth factor stimulus [mutant phenotype: PMID 21677284]
- Igf1 acts causally upstream of or within prostate gland growth (occurs in prostate epithelium) [mutant phenotype: PMID 18827067]
- Igf1 acts causally upstream of or within positive regulation of transcription by RNA polymerase II [direct assay: PMID 17644814]
- Igf1 acts causally upstream of or within prostate gland epithelium morphogenesis [mutant phenotype: PMID 17138659]
- Igf1 acts causally upstream of or within positive regulation of phosphatidylinositol 3-kinase/protein kinase B signal transduction [direct assay: PMID 19208758, PMID 21413931]
- Igf1 acts causally upstream of or within regulation of protein metabolic process [genetic interaction: PMID 7510770]
- Igf1 acts causally upstream of or within negative regulation of ERK1 and ERK2 cascade [genetic interaction: PMID 16691571]
- Igf1 acts causally upstream of or within multicellular organism growth [direct assay: PMID 12865332]
- Igf1 acts causally upstream of or within lung alveolus development (results in development of right lung accessory lobe alveolus) [genetic interaction: PMID 16691571]
- Igf1 acts causally upstream of or within negative regulation of apoptotic process [direct assay: PMID 12904469]
- Igf1 acts causally upstream of or within positive regulation of myoblast proliferation [mutant phenotype: PMID 21406500]
- Igf1 acts causally upstream of or within regulation of protein phosphorylation [direct assay: PMID 19744960]
- Igf1 acts causally upstream of or within cell development (occurs in adenohypophysis; occurs in somatotropin secreting cell) [mutant phenotype: PMID 10465256]
- Igf1 acts causally upstream of or within negative regulation of cell population proliferation [mutant phenotype: PMID 16691571]
- Igf1 acts causally upstream of or within positive regulation of transcription by RNA polymerase II (input Myog) [direct assay: PMID 15322112]
- Igf1 acts causally upstream of or within glial cell differentiation [mutant phenotype: PMID 12574418]
- Igf1 acts causally upstream of or within lung vasculature development (results in development of left lung epithelium) [genetic interaction: PMID 16691571]
- Igf1 acts causally upstream of or within nervous system development [mutant phenotype: PMID 12574418]
- Igf1 acts causally upstream of or within lung development [genetic interaction: PMID 16691571]
- Igf1 acts causally upstream of or within lung alveolus development (results in development of left lung alveolus) [mutant phenotype: PMID 16691571]
- Igf1 acts causally upstream of or within regulation of nitric oxide biosynthetic process [mutant phenotype: PMID 21677284]
- Igf1 acts causally upstream of or within mammary gland development (results in development of mammary gland duct) [mutant phenotype: PMID 15059953]
- Igf1 acts causally upstream of or within negative regulation of peptidyl-tyrosine phosphorylation [mutant phenotype: PMID 21677284]
- Igf1 acts causally upstream of or within inner ear development [direct assay: PMID 21795542]
- Igf1 acts causally upstream of or within prostate gland stromal morphogenesis [mutant phenotype: PMID 17138659]
- Igf1 acts causally upstream of or within extrinsic apoptotic signaling pathway in absence of ligand [direct assay: PMID 12431371]
- Igf1 acts causally upstream of or within prostate gland growth (occurs in prostate gland) [direct assay: PMID 17138659]
- Igf1 acts causally upstream of or within branching morphogenesis of an epithelial tube [mutant phenotype: PMID 15059953]
- Igf1 acts causally upstream of or within cell development (occurs in adenohypophysis; occurs in prolactin secreting cell) [mutant phenotype: PMID 10465256]
- Igf1 acts causally upstream of or within lung lobe morphogenesis [mutant phenotype: PMID 16691571]
- Igf1 acts causally upstream of or within regulation of intracellular steroid hormone receptor signaling pathway [sequence orthology: GO_REF:0000008]
- Igf1 acts causally upstream of or within cellular response to glucose stimulus [direct assay: PMID 21677284]
- Igf1 acts causally upstream of or within regulation of establishment or maintenance of cell polarity [direct assay: PMID 7848824]
- Igf1 acts causally upstream of or within exocrine pancreas development (results in development of exocrine pancreas) [mutant phenotype: PMID 12101187]
- Igf1 acts causally upstream of or within negative regulation of androgen receptor signaling pathway [mutant phenotype: PMID 18827067]
- Igf1 acts causally upstream of or within type I pneumocyte differentiation (results in acquisition of features of pulmonary alveolar epithelial cell) [mutant phenotype: PMID 16691571]
- Igf1 acts causally upstream of or within blood vessel remodeling [mutant phenotype: PMID 16691571]
- Igf1 acts causally upstream of or within positive regulation of cerebellar granule cell precursor proliferation [direct assay: PMID 10027293]
- Igf1 acts causally upstream of or within prostate gland growth (occurs in prostate gland smooth muscle) [mutant phenotype: PMID 18827067]
- Igf1 acts causally upstream of or within positive regulation of cell population proliferation [genetic interaction: PMID 17636024]
- Igf1 acts causally upstream of or within lung vasculature development (results in development of right lung epithelium) [genetic interaction: PMID 16691571]
- Igf1 acts causally upstream of or within lung alveolus development (results in development of lung) [mutant phenotype: PMID 16691571]
- Igf1 acts causally upstream of or within prostate epithelial cord arborization involved in prostate glandular acinus morphogenesis [mutant phenotype: PMID 10218945]
- Igf1 acts causally upstream of or within insulin-like growth factor receptor signaling pathway [direct assay: PMID 12805218]
- Igf1 acts causally upstream of or within cell activation [sequence orthology: PMID 22797923]
- Igf1 has protein binding; input Igfbp4 [physical interaction: PMID 7679139]
- Igf1 has protein binding; input Igfbp3 [physical interaction: PMID 7679139]
- Igf1 has protein binding; input Igfbp1 [physical interaction: PMID 7679139]
- Igf1 has protein binding; input Igfbp5 [physical interaction: PMID 14566968]
- Igf1 has protein binding; input Igfbp2 [physical interaction: PMID 7679139]
Other statements:
- Igf1 (located in extracellular region (part of serum)) [direct assay: PMID 17693256]
- Igf1 (located in extracellular region) [direct assay: PMID 9630227]